RHEA:16881: thiosulfate sulfurtransferase

Enzyme classification: EC 2.8.1.1, thiosulfate sulfurtransferase
Equation: thiosulfate + hydrogen cyanide = thiocyanate + sulfite + 2 H(+)
Left side:
- thiosulfate [trioxidosulfanidosulfate(1−)]: CHEBI:33542; formula HO3S2, charge -1; SMILES O=S(=O)([O-])S
- hydrogen cyanide: CHEBI:18407; formula CHN, charge 0; SMILES C#N
Right side:
- thiocyanate: CHEBI:18022; formula CNS, charge -1; SMILES N#C[S-]
- sulfite: CHEBI:17359; formula O3S, charge -2; SMILES O=S([O-])[O-]
- 2 x H(+) [hydron]: CHEBI:15378; formula H, charge 1; SMILES [H+]
Reaction SMILES (left to right): [H]SS(=O)(=O)[O-].C#N>>N#C[S-].O=S([O-])[O-].[H+].[H+]
Status: approved, chemically balanced.
Gene Ontology function: GO:0004792 thiosulfate-cyanide sulfurtransferase activity
Cross-references: Reactome R-HSA-9013198.3; M-CSA M0153; EcoCyc THIOSULFATE-SULFURTRANSFERASE-RXN; MetaCyc THIOSULFATE-SULFURTRANSFERASE-RXN; KEGG R01931

Enzymes curated in Swiss-Prot (149 proteins, 134 organisms):
- Arabidopsis thaliana (Mouse-ear cress): STR1, Thiosulfate/3-mercaptopyruvate sulfurtransferase 1, mitochondrial (O64530; experimental; PMID:10601861, PMID:10951223, PMID:12437129, PMID:12482606); STR2, Thiosulfate/3-mercaptopyruvate sulfurtransferase 2 (Q24JL3; experimental; PMID:10951223); STR16, Thiosulfate sulfurtransferase 16, chloroplastic (Q39129; experimental; PMID:12482606); STR18, Thiosulfate sulfurtransferase 18 (Q9FKW8; experimental; PMID:12482606)
- Bos taurus (Bovine): TST, Thiosulfate sulfurtransferase (P00586; experimental; PMID:711738)
- Escherichia coli (strain K12): glpE, Thiosulfate sulfurtransferase GlpE (P0A6V5; experimental; PMID:10735872, PMID:28756590); pspE, Thiosulfate sulfurtransferase PspE (P23857; experimental; PMID:11997041); ygaP, Thiosulfate sulfurtransferase YgaP (P55734; experimental; PMID:24958726, PMID:25204500); ynjE, Thiosulfate sulfurtransferase YnjE (P78067; experimental; PMID:19798741)
- Pseudomonas aeruginosa (strain ATCC 15692 / DSM 22644 / CIP 104116 / JCM 14847 / LMG 12228 / 1C / PRS 101 / PAO1): rhdA, Thiosulfate sulfurtransferase (Q9HUK9; experimental; PMID:15522204); glpE, Thiosulfate sulfurtransferase GlpE (Q9I5U8; by sequence model)
- Rattus norvegicus (Rat): Tst, Thiosulfate sulfurtransferase (P24329; experimental; PMID:7608189)
- Saccharomyces cerevisiae (strain ATCC 204508 / S288c) (Baker's yeast): RDL2, Thiosulfate sulfurtransferase RDL2, mitochondrial (Q08742; physiological direction left-to-right; experimental; PMID:19864628)
- Actinobacillus pleuropneumoniae (Haemophilus pleuropneumoniae): glpE, Thiosulfate sulfurtransferase GlpE (Q6T893; by sequence model)
- Actinobacillus pleuropneumoniae serotype 3 (strain JL03): glpE, Thiosulfate sulfurtransferase GlpE (B0BRY5; by sequence model)
- Actinobacillus pleuropneumoniae serotype 5b (strain L20): glpE, Thiosulfate sulfurtransferase GlpE (A3MYF1; by sequence model)
- Actinobacillus pleuropneumoniae serotype 7 (strain AP76): glpE, Thiosulfate sulfurtransferase GlpE (B3GZR9; by sequence model)
- Actinobacillus succinogenes (strain ATCC 55618 / DSM 22257 / CCUG 43843 / 130Z): glpE, Thiosulfate sulfurtransferase GlpE (A6VKH3; by sequence model)
- Aeromonas hydrophila subsp. hydrophila (strain ATCC 7966 / DSM 30187 / BCRC 13018 / CCUG 14551 / JCM 1027 / KCTC 2358 / NCIMB 9240 / NCTC 8049): glpE, Thiosulfate sulfurtransferase GlpE (A0KEH8; by sequence model)
- Aliivibrio fischeri (strain ATCC 700601 / ES114) (Vibrio fischeri): glpE, Thiosulfate sulfurtransferase GlpE (Q5E203; by sequence model)
- Aliivibrio fischeri (strain MJ11) (Vibrio fischeri): glpE, Thiosulfate sulfurtransferase GlpE (B5FCB8; by sequence model)
- Aliivibrio salmonicida (strain LFI1238) (Vibrio salmonicida (strain LFI1238)): glpE, Thiosulfate sulfurtransferase GlpE (B6ENU6; by sequence model)
- Azotobacter vinelandii: rhdA, Thiosulfate sulfurtransferase (P52197)
- Caenorhabditis elegans: mpst-1, Putative thiosulfate sulfurtransferase mpst-1 (O17730); mpst-4, Putative thiosulfate sulfurtransferase mpst-4 (P91247; by similarity)
- Citrobacter koseri (strain ATCC BAA-895 / CDC 4225-83 / SGSC4696): glpE, Thiosulfate sulfurtransferase GlpE (A8AQX5; by sequence model)
- Corynebacterium glutamicum (strain ATCC 13032 / DSM 20300 / JCM 1318 / BCRC 11384 / CCUG 27702 / LMG 3730 / NBRC 12168 / NCIMB 10025 / NRRL B-2784 / 534): thtR, Thiosulfate sulfurtransferase (P71121)
- Coxiella burnetii (strain CbuG_Q212) (Coxiella burnetii (strain Q212)): glpE, Thiosulfate sulfurtransferase GlpE (B6J185; by sequence model)
- Coxiella burnetii (strain CbuK_Q154) (Coxiella burnetii (strain Q154)): glpE, Thiosulfate sulfurtransferase GlpE (B6J836; by sequence model)
- Coxiella burnetii (strain RSA 331 / Henzerling II): glpE, Thiosulfate sulfurtransferase GlpE (A9NC75; by sequence model)
- Coxiella burnetii (strain RSA 493 / Nine Mile phase I): glpE, Thiosulfate sulfurtransferase GlpE (Q83DV5; by sequence model)
- Cricetulus griseus (Chinese hamster) (Cricetulus barabensis griseus): TST, Thiosulfate sulfurtransferase (P46635; by similarity)
- Deinococcus radiodurans (strain ATCC 13939 / DSM 20539 / JCM 16871 / CCUG 27074 / LMG 4051 / NBRC 15346 / NCIMB 9279 / VKM B-1422 / R1): DR_0217, Thiosulfate sulfurtransferase (Q9RXT9; by similarity)
- Ectopseudomonas mendocina (strain ymp) (Pseudomonas mendocina): glpE, Thiosulfate sulfurtransferase GlpE (A4XZJ7; by sequence model)
- Edwardsiella ictaluri (strain 93-146): glpE, Thiosulfate sulfurtransferase GlpE (C5B970; by sequence model)
- Enterobacter sp. (strain 638): glpE, Thiosulfate sulfurtransferase GlpE (A4WFK9; by sequence model)
- Erwinia tasmaniensis (strain DSM 17950 / CFBP 7177 / CIP 109463 / NCPPB 4357 / Et1/99): glpE, Thiosulfate sulfurtransferase GlpE (B2VJU2; by sequence model)
- Escherichia coli (strain 55989 / EAEC): glpE, Thiosulfate sulfurtransferase GlpE (B7L4V4; by sequence model)
- Escherichia coli (strain ATCC 8739 / DSM 1576 / NBRC 3972 / NCIMB 8545 / WDCM 00012 / Crooks): glpE, Thiosulfate sulfurtransferase GlpE (B1IP41; by sequence model)
- Escherichia coli (strain K12 / DH10B): glpE, Thiosulfate sulfurtransferase GlpE (B1X770; by sequence model)
- Escherichia coli (strain K12 / MC4100 / BW2952): glpE, Thiosulfate sulfurtransferase GlpE (C4ZVX6; by sequence model)
- Escherichia coli (strain SE11): glpE, Thiosulfate sulfurtransferase GlpE (B6I2Y8; by sequence model)
- Escherichia coli (strain SMS-3-5 / SECEC): glpE, Thiosulfate sulfurtransferase GlpE (B1LI85; by sequence model)
- Escherichia coli O127:H6 (strain E2348/69 / EPEC): glpE, Thiosulfate sulfurtransferase GlpE (B7UKC9; by sequence model)
- Escherichia coli O139:H28 (strain E24377A / ETEC): glpE, Thiosulfate sulfurtransferase GlpE (A7ZSV5; by sequence model)
- Escherichia coli O157:H7: glpE, Thiosulfate sulfurtransferase GlpE (Q8X6Z5; by sequence model)
- Escherichia coli O157:H7 (strain EC4115 / EHEC): glpE, Thiosulfate sulfurtransferase GlpE (B5YUH7; by sequence model)
- Escherichia coli O17:K52:H18 (strain UMN026 / ExPEC): glpE, Thiosulfate sulfurtransferase GlpE (B7NE29; by sequence model)
- Escherichia coli O1:K1 / APEC: glpE, Thiosulfate sulfurtransferase GlpE (A1AGU8; by sequence model)
- Escherichia coli O45:K1 (strain S88 / ExPEC): glpE, Thiosulfate sulfurtransferase GlpE (B7MDQ1; by sequence model)
- Escherichia coli O6:H1 (strain CFT073 / ATCC 700928 / UPEC): glpE, Thiosulfate sulfurtransferase GlpE (P0A6V6; by sequence model)
- Escherichia coli O6:K15:H31 (strain 536 / UPEC): glpE, Thiosulfate sulfurtransferase GlpE (Q0TC43; by sequence model)
- Escherichia coli O7:K1 (strain IAI39 / ExPEC): glpE, Thiosulfate sulfurtransferase GlpE (B7NMI9; by sequence model)
- Escherichia coli O8 (strain IAI1): glpE, Thiosulfate sulfurtransferase GlpE (B7M2I5; by sequence model)
- Escherichia coli O81 (strain ED1a): glpE, Thiosulfate sulfurtransferase GlpE (B7N157; by sequence model)
- Escherichia coli O9:H4 (strain HS): glpE, Thiosulfate sulfurtransferase GlpE (A8A5N3; by sequence model)
- Escherichia fergusonii (strain ATCC 35469 / DSM 13698 / CCUG 18766 / IAM 14443 / JCM 21226 / LMG 7866 / NBRC 102419 / NCTC 12128 / CDC 0568-73): glpE, Thiosulfate sulfurtransferase GlpE (B7LSC7; by sequence model)
- Gallus gallus (Chicken): TST, Thiosulfate sulfurtransferase (P25324; by similarity)
- Glaesserella parasuis serovar 5 (strain SH0165) (Haemophilus parasuis): glpE, Thiosulfate sulfurtransferase GlpE (B8F6J5; by sequence model)
- Haemophilus ducreyi (strain 35000HP / ATCC 700724): glpE, Thiosulfate sulfurtransferase GlpE (Q7VNZ0; by sequence model)
- Haemophilus influenzae (strain 86-028NP): glpE, Thiosulfate sulfurtransferase GlpE (Q4QMN7; by sequence model)
- Haemophilus influenzae (strain ATCC 51907 / DSM 11121 / KW20 / Rd): glpE, Thiosulfate sulfurtransferase GlpE (P44819; by sequence model)
- Haemophilus influenzae (strain PittEE): glpE, Thiosulfate sulfurtransferase GlpE (A5UE38; by sequence model)
- Haemophilus influenzae (strain PittGG): glpE, Thiosulfate sulfurtransferase GlpE (A5UHG8; by sequence model)
- Haloferax volcanii (strain ATCC 29605 / DSM 3757 / JCM 8879 / NBRC 14742 / NCIMB 2012 / VKM B-1768 / DS2) (Halobacterium volcanii): tssA, Putative thiosulfate sulfurtransferase (D4GYM0)
- Homo sapiens (Human): TST, Thiosulfate sulfurtransferase (Q16762; by similarity)
- Klebsiella pneumoniae subsp. pneumoniae (strain ATCC 700721 / MGH 78578): glpE, Thiosulfate sulfurtransferase GlpE (A6TF44; by sequence model)
- Klebsiella variicola (strain 342) (Klebsiella pneumoniae): glpE, Thiosulfate sulfurtransferase GlpE (B5XTR4; by sequence model)
- Mannheimia succiniciproducens (strain KCTC 0769BP / MBEL55E): glpE, Thiosulfate sulfurtransferase GlpE (Q65QH0; by sequence model)
- Methanothermobacter thermautotrophicus (strain ATCC 29096 / DSM 1053 / JCM 10044 / NBRC 100330 / Delta H) (Methanobacterium thermoautotrophicum): MTH_622, Putative thiosulfate sulfurtransferase (O26719)
- Mus musculus (Mouse): Tst, Thiosulfate sulfurtransferase (P52196; by similarity)
- Mycobacterium bovis (strain ATCC BAA-935 / AF2122/97): cysA1, Putative thiosulfate sulfurtransferase 1 (P59989); sseA, Putative thiosulfate sulfurtransferase SseA (Q7TWT6); cysA2, Putative thiosulfate sulfurtransferase 2 (Q7TX80)
- Mycobacterium leprae (strain TN): sseA, Putative thiosulfate sulfurtransferase SseA (P46700); cysA, Putative thiosulfate sulfurtransferase (Q50036)
- Mycobacterium tuberculosis (strain ATCC 25618 / H37Rv): sseB, Putative thiosulfate sulfurtransferase SseB (P9WHF5); sseA, Putative thiosulfate sulfurtransferase SseA (P9WHF7); cysA1, Putative thiosulfate sulfurtransferase (P9WHF9)
- Mycobacterium tuberculosis (strain CDC 1551 / Oshkosh): sseB, Putative thiosulfate sulfurtransferase SseB (P9WHF4); sseA, Putative thiosulfate sulfurtransferase SseA (P9WHF6); cysA1, Putative thiosulfate sulfurtransferase (P9WHF8)
- Mycolicibacterium smegmatis (strain ATCC 700084 / mc(2)155) (Mycobacterium smegmatis): MSMEG_5789, Putative thiosulfate sulfurtransferase (A0R4C9)
- Pasteurella multocida (strain Pm70): glpE, Thiosulfate sulfurtransferase GlpE (Q9CL12; by sequence model)
- Pectobacterium atrosepticum (strain SCRI 1043 / ATCC BAA-672) (Erwinia carotovora subsp. atroseptica): glpE, Thiosulfate sulfurtransferase GlpE (Q6CZL2; by sequence model)
- Pectobacterium carotovorum subsp. carotovorum (strain PC1): glpE, Thiosulfate sulfurtransferase GlpE (C6DH73; by sequence model)
- Photobacterium profundum (strain SS9): glpE, Thiosulfate sulfurtransferase GlpE (Q6LVT0; by sequence model)
- Photorhabdus laumondii subsp. laumondii (strain DSM 15139 / CIP 105565 / TT01) (Photorhabdus luminescens subsp. laumondii): glpE, Thiosulfate sulfurtransferase GlpE (Q7N9W3; by sequence model)
- Proteus mirabilis (strain HI4320): glpE, Thiosulfate sulfurtransferase GlpE (B4EZM9; by sequence model)
- Pseudoalteromonas atlantica (strain T6c / ATCC BAA-1087): glpE, Thiosulfate sulfurtransferase GlpE (Q15ZU3; by sequence model)
- Pseudoalteromonas translucida (strain TAC 125): glpE, Thiosulfate sulfurtransferase GlpE (Q3IHW1; by sequence model)
- Pseudomonas aeruginosa (strain LESB58): glpE, Thiosulfate sulfurtransferase GlpE (B7V4H5; by sequence model)
- Pseudomonas aeruginosa (strain UCBPP-PA14): glpE, Thiosulfate sulfurtransferase GlpE (Q02TH4; by sequence model)
- Pseudomonas entomophila (strain DSM 28517 / CCUG 61470 / CECT 7985 / L48): glpE, Thiosulfate sulfurtransferase GlpE (Q1IG23; by sequence model)
- Pseudomonas fluorescens (strain ATCC BAA-477 / NRRL B-23932 / Pf-5): glpE, Thiosulfate sulfurtransferase GlpE (Q4K4X2; by sequence model)
- Pseudomonas fluorescens (strain Pf0-1): glpE, Thiosulfate sulfurtransferase GlpE (Q3K5S9; by sequence model)
- Pseudomonas fluorescens (strain SBW25): glpE, Thiosulfate sulfurtransferase GlpE (C3K330; by sequence model)
- Pseudomonas paraeruginosa (strain DSM 24068 / PA7) (Pseudomonas aeruginosa (strain PA7)): glpE, Thiosulfate sulfurtransferase GlpE (A6UZ93; by sequence model)
- Pseudomonas putida (strain ATCC 47054 / DSM 6125 / CFBP 8728 / NCIMB 11950 / KT2440): glpE, Thiosulfate sulfurtransferase GlpE (Q88QT9; by sequence model)
- Pseudomonas putida (strain ATCC 700007 / DSM 6899 / JCM 31910 / BCRC 17059 / LMG 24140 / F1): glpE, Thiosulfate sulfurtransferase GlpE (A5VXJ2; by sequence model)
- Pseudomonas putida (strain GB-1): glpE, Thiosulfate sulfurtransferase GlpE (B0KJ90; by sequence model)
- Pseudomonas putida (strain W619): glpE, Thiosulfate sulfurtransferase GlpE (B1JE10; by sequence model)
- Pseudomonas savastanoi pv. phaseolicola (strain 1448A / Race 6) (Pseudomonas syringae pv. phaseolicola (strain 1448A / Race 6)): glpE, Thiosulfate sulfurtransferase GlpE (Q48NU0; by sequence model)
- Pseudomonas syringae pv. syringae (strain B728a): glpE, Thiosulfate sulfurtransferase GlpE (Q4ZMG2; by sequence model)
- Pseudomonas syringae pv. tomato (strain ATCC BAA-871 / DC3000): glpE, Thiosulfate sulfurtransferase GlpE (Q88A49; by sequence model)
- Saccharopolyspora erythraea (Streptomyces erythraeus): cysA, Putative thiosulfate sulfurtransferase (P16385)
- Salmonella agona (strain SL483): glpE, Thiosulfate sulfurtransferase GlpE (B5F8P1; by sequence model)
- Salmonella arizonae (strain ATCC BAA-731 / CDC346-86 / RSK2980): glpE, Thiosulfate sulfurtransferase GlpE (A9MMA6; by sequence model)
- Salmonella choleraesuis (strain SC-B67): glpE, Thiosulfate sulfurtransferase GlpE (Q57IV0; by sequence model)
- Salmonella dublin (strain CT_02021853): glpE, Thiosulfate sulfurtransferase GlpE (B5FKE4; by sequence model)
- Salmonella enteritidis PT4 (strain P125109): glpE, Thiosulfate sulfurtransferase GlpE (B5R384; by sequence model)
- Salmonella heidelberg (strain SL476): glpE, Thiosulfate sulfurtransferase GlpE (B4TKV1; by sequence model)
- Salmonella newport (strain SL254): glpE, Thiosulfate sulfurtransferase GlpE (B4SVM2; by sequence model)
- Salmonella paratyphi A (strain AKU_12601): glpE, Thiosulfate sulfurtransferase GlpE (B5BHH6; by sequence model)
- Salmonella paratyphi A (strain ATCC 9150 / SARB42): glpE, Thiosulfate sulfurtransferase GlpE (Q5PLZ7; by sequence model)
- Salmonella paratyphi B (strain ATCC BAA-1250 / SPB7): glpE, Thiosulfate sulfurtransferase GlpE (A9MTU1; by sequence model)
- Salmonella schwarzengrund (strain CVM19633): glpE, Thiosulfate sulfurtransferase GlpE (B4TY78; by sequence model)
- Salmonella typhi: glpE, Thiosulfate sulfurtransferase GlpE (P64252; by sequence model)
- Salmonella typhimurium (strain LT2 / SGSC1412 / ATCC 700720): glpE, Thiosulfate sulfurtransferase GlpE (P64251; by sequence model)
- Schizosaccharomyces pombe (strain 972 / ATCC 24843) (Fission yeast): SPAC4H3.07c, Putative thiosulfate sulfurtransferase, mitochondrial (Q10215)
- Serratia proteamaculans (strain 568): glpE, Thiosulfate sulfurtransferase GlpE (A8GKU1; by sequence model)
- Shewanella oneidensis (strain ATCC 700550 / JCM 31522 / CIP 106686 / LMG 19005 / NCIMB 14063 / MR-1): glpE, Thiosulfate sulfurtransferase GlpE (Q8E8J2; by sequence model)
- Shigella boydii serotype 18 (strain CDC 3083-94 / BS512): glpE, Thiosulfate sulfurtransferase GlpE (B2U3N3; by sequence model)
- Shigella boydii serotype 4 (strain Sb227): glpE, Thiosulfate sulfurtransferase GlpE (Q31VK8; by sequence model)
- Shigella dysenteriae serotype 1 (strain Sd197): glpE, Thiosulfate sulfurtransferase GlpE (Q32AN7; by sequence model)
- Shigella flexneri: glpE, Thiosulfate sulfurtransferase GlpE (P0A6V7; by sequence model)
- Shigella flexneri serotype 5b (strain 8401): glpE, Thiosulfate sulfurtransferase GlpE (Q0SZP1; by sequence model)
- Shigella sonnei (strain Ss046): glpE, Thiosulfate sulfurtransferase GlpE (Q3YWA3; by sequence model)
- Sodalis glossinidius (strain morsitans): glpE, Thiosulfate sulfurtransferase GlpE (Q2NQH2; by sequence model)
- Stutzerimonas stutzeri (strain A1501) (Pseudomonas stutzeri): glpE, Thiosulfate sulfurtransferase GlpE (A4VHH7; by sequence model)
- Synechococcus elongatus (strain ATCC 33912 / PCC 7942 / FACHB-805) (Anacystis nidulans R2): rhdA, Putative thiosulfate sulfurtransferase (P27477)
- Tolumonas auensis (strain DSM 9187 / NBRC 110442 / TA 4): glpE, Thiosulfate sulfurtransferase GlpE (C4L7X3; by sequence model)
- Vibrio atlanticus (strain LGP32) (Vibrio splendidus (strain Mel32)): glpE, Thiosulfate sulfurtransferase GlpE (B7VMA4; by sequence model)
- Vibrio campbellii (strain ATCC BAA-1116): glpE, Thiosulfate sulfurtransferase GlpE (A7MXX7; by sequence model)
- Vibrio cholerae serotype O1 (strain ATCC 39315 / El Tor Inaba N16961): glpE, Thiosulfate sulfurtransferase GlpE (Q9KVP1; by sequence model)
- Vibrio cholerae serotype O1 (strain ATCC 39541 / Classical Ogawa 395 / O395): glpE, Thiosulfate sulfurtransferase GlpE (A5F4G9; by sequence model)
- Vibrio cholerae serotype O1 (strain M66-2): glpE, Thiosulfate sulfurtransferase GlpE (C3LPU2; by sequence model)
- Vibrio parahaemolyticus serotype O3:K6 (strain RIMD 2210633): glpE, Thiosulfate sulfurtransferase GlpE (Q87KM5; by sequence model)
- Vibrio vulnificus (strain CMCP6): glpE, Thiosulfate sulfurtransferase GlpE (Q8DD53; by sequence model)
- Vibrio vulnificus (strain YJ016): glpE, Thiosulfate sulfurtransferase GlpE (Q7MQ91; by sequence model)
- Yersinia pestis: glpE, Thiosulfate sulfurtransferase GlpE (Q8ZJI3; by sequence model)
- Yersinia pestis (strain Pestoides F): glpE, Thiosulfate sulfurtransferase GlpE (A4TGR3; by sequence model)
- Yersinia pestis bv. Antiqua (strain Angola): glpE, Thiosulfate sulfurtransferase GlpE (A9R4D5; by sequence model)
- Yersinia pestis bv. Antiqua (strain Antiqua): glpE, Thiosulfate sulfurtransferase GlpE (Q1C2L3; by sequence model)
- Yersinia pestis bv. Antiqua (strain Nepal516): glpE, Thiosulfate sulfurtransferase GlpE (Q1CCK7; by sequence model)
- Yersinia pseudotuberculosis serotype I (strain IP32953): glpE, Thiosulfate sulfurtransferase GlpE (Q664J2; by sequence model)
- Yersinia pseudotuberculosis serotype IB (strain PB1/+): glpE, Thiosulfate sulfurtransferase GlpE (B2K5W3; by sequence model)
- Yersinia pseudotuberculosis serotype O:1b (strain IP 31758): glpE, Thiosulfate sulfurtransferase GlpE (A7FNW5; by sequence model)
- Yersinia pseudotuberculosis serotype O:3 (strain YPIII): glpE, Thiosulfate sulfurtransferase GlpE (B1JHY9; by sequence model)

Literature: PMID:711738, PMID:12482606, PMID:10951223, PMID:15522204, PMID:11997041
